Hypothetical model for underlying mechanism of TAG and astaxanthin hyperaccumulation under SS stress
Time‑resolved transcriptome analysis during transitions of sulfur nutritional status provides insight into triacylglycerol (TAG) and astaxanthin accumulation in the green alga Chromochloris zofingiensis. Xuemei Mao, et al. Biotechnol Biofuels. 2020;13:128. PMC7367374, Fig. 9

A hypothetical model for underlying mechanism of TAG and astaxanthin hyperaccumulation under SS stress. The red color of boxes and genes indicates up-regulation. The orange box represents TAG and astaxanthin biosynthesis pathway. OPP pathway, oxidative pentose phosphate pathway; 6PGD, 6-phosphogluconate dehydrogenase; G6PD, glucose-6-phosphate 1-dehydrogenase; TCA cycle, tricarboxylic acid cycle; GA3P, glyceraldehyde 3-phosphate; FA, fatty acid; PK, pyruvate kinase; PDHC, pyruvate dehydrogenase complex; PAP, phosphatidate phosphatase; DGAT, Diacylglycerol O-acyltransferase, type I; DGTT, Diacylglycerol O-acyltransferase, type II; LCYb, lycopene beta cyclase; BKT, beta-carotene ketolase; MLDP, major lipid droplet protein

Text mining of the figure suggests these Homo sapiens genes: G6PD, RASA1, PLIN5
